Relations of Homo sapiens SLC38A1 in HumanCyc, through Pathway Commons
The pairs below are inferred automatically from reactions and complexes. Any citations are for those, not for the pair itself.

SLC38A1 catalyses a step that follows the step catalysed by ATP1A1 [PMID 1348489, 1376926, 2430951, 2477373, 2559024, 2838329 and 25 more]; ATP1A2 [PMID 1348489, 1376926, 2430951, 2477373, 2559024, 2838329 and 25 more]; ATP1A3 [PMID 1348489, 1376926, 2430951, 2477373, 2559024, 2838329 and 25 more]; ATP1A4 [PMID 1348489, 1376926, 2430951, 2477373, 2559024, 2838329 and 25 more]; ATP1B1 [PMID 1348489, 1376926, 2430951, 2477373, 2559024, 2838329 and 25 more]; ATP1B2 [PMID 1348489, 1376926, 2430951, 2477373, 2559024, 2838329 and 25 more]; ATP1B3 [PMID 1348489, 1376926, 2430951, 2477373, 2559024, 2838329 and 25 more]; FXYD2 [PMID 2430951, 2477373, 2559024, 2838329, 8798450, 8918259 and 8 more]; NKAIN1 [PMID 10891391]; NKAIN2 [PMID 10891391]; NKAIN3 [PMID 10891391]; NKAIN4 [PMID 10891391]; SLC24A2 [PMID 1348489, 1376926, 7534987, 8954799, 9478004, 10391915 and 15 more]; SLC24A3 [PMID 1348489, 1376926, 7534987, 8954799, 9478004, 10391915 and 15 more]; SLC24A4 [PMID 10891391]; SLC24A5 [PMID 10891391]; SLC8A1 [PMID 10891391]; SLC8A2 [PMID 1348489, 1376926, 2484986, 7534987, 8954799, 10391915 and 11 more].
SLC38A1 catalyses a step that precedes the step catalysed by ASNS [PMID 2564390, 2886907, 10747860, 10891391, 10930503, 11325958 and 2 more]; ATP1A1 [PMID 1348489, 1376926, 2430951, 2477373, 2559024, 2838329 and 25 more]; ATP1A2 [PMID 1348489, 1376926, 2430951, 2477373, 2559024, 2838329 and 25 more]; ATP1A3 [PMID 1348489, 1376926, 2430951, 2477373, 2559024, 2838329 and 25 more]; ATP1A4 [PMID 1348489, 1376926, 2430951, 2477373, 2559024, 2838329 and 25 more]; ATP1B1 [PMID 1348489, 1376926, 2430951, 2477373, 2559024, 2838329 and 25 more]; ATP1B2 [PMID 1348489, 1376926, 2430951, 2477373, 2559024, 2838329 and 25 more]; ATP1B3 [PMID 1348489, 1376926, 2430951, 2477373, 2559024, 2838329 and 25 more]; CAD [PMID 19472, 6469715, 10347152, 10747860, 10891391, 10930503 and 3 more]; CTPS1 [PMID 10891391, 16179339]; CTPS2 [PMID 10747860, 10891391, 10899599, 10930503, 11325958, 11342143 and 2 more]; FXYD2 [PMID 2430951, 2477373, 2559024, 2838329, 8798450, 8918259 and 8 more]; GFPT1 [PMID 1460020, 10198162, 10747860, 10891391, 10930503, 11325958 and 3 more]; GFPT2 [PMID 1460020, 10198162, 10747860, 10891391, 10930503, 11325958 and 3 more]; GLS [PMID 10719215, 10891391]; GLS2 [PMID 10891391, 17267261]; GMPS [PMID 8089153, 10747860, 10891391, 10930503, 11325958, 11342143 and 1 more]; KYAT1 [PMID 7883047, 10891391]; NADSYN1 [PMID 10747860, 10891391, 10930503, 11325958, 11342143, 11414754 and 1 more]; NKAIN1 [PMID 10891391]; NKAIN2 [PMID 10891391]; NKAIN3 [PMID 10891391]; NKAIN4 [PMID 10891391]; PFAS [PMID 8110788, 10891391]; PPAT [PMID 8106516, 8380692, 9108165, 10747860, 10891391, 10930503 and 3 more].
SLC38A1 catalyses a step that precedes the step catalysed by QARS1 [PMID 10891391]; SLC24A2 [PMID 1348489, 1376926, 7534987, 8954799, 9478004, 10391915 and 15 more]; SLC24A3 [PMID 1348489, 1376926, 7534987, 8954799, 9478004, 10391915 and 15 more]; SLC24A4 [PMID 10891391]; SLC24A5 [PMID 10891391, 18166528, 23010199, 23364476]; SLC8A1 [PMID 10891391]; SLC8A2 [PMID 1348489, 1376926, 2484986, 7534987, 8954799, 10391915 and 11 more].
SLC38A1 controls transport of the chemical L-glutamine zwitterion [PMID 10891391, 16516348]; sodium(1+) [PMID 10891391].